A compound

## Properties
* Formula: C33H34N4O3
* Exact mass: 534.2631
* Mol weight: 534.65

## Reactions
* Pheophorbide a + H2O <=> this compound + Methanol + CO2 (R08974, EC 3.1.1.82)
* C-13(2)-Carboxypyropheophorbide a <=> this compound + CO2 (R08976, EC 3.1.1.82)

## Pathways
* Porphyrin metabolism (map00860)
* Biosynthesis of secondary metabolites (map01110)

## Classification
* Natural toxins > Marine biotoxins > Others > Others

Name of this compound: Pyropheophorbide a
KEGG compound C18064

## Cross-references
* PubChem: 96024283
* ChEBI: 48398
* J-GLOBAL: J55.605J
